Reaction: (6E)-8-oxogeranial + NADP(+) + H2O = (3S,6R)-6-hydroxy-3-isopropenylheptanoate + NADPH
Not balanced or not checked.
Compounds:
- (6E)-8-oxogeranial (MNXM1790; chebi:64239), C10H14O2, charge 0, SMILES C/C(C=O)=C\CC/C(C)=C/C=O
- NADP(+) (MNXM5; chebi:58349), C21H25N7O17P3, charge -3, SMILES NC(=O)C1=CC=C[N+]([C@@H]2O[C@H](COP(=O)([O-])OP(=O)([O-])OC[C@H]3O[C@@H](N4C=NC5=C4N=CN=C5N)[C@H](OP(=O)([O-])[O-])[C@@H]3O)[C@@H](O)[C@H]2O)=C1
- H2O (WATER; mnx:WATER), H2O, charge 0, SMILES [H]O[H]
- (3S,6R)-6-hydroxy-3-isopropenylheptanoate (MNXM2891; chebi:64226), C10H17O3, charge -1, SMILES C=C(C)[C@@H](CC[C@@H](C)O)CC(=O)[O-]
- NADPH (MNXM738702; chebi:57783), C21H26N7O17P3, charge -4, SMILES NC(=O)C1=CN([C@@H]2O[C@H](COP(=O)([O-])OP(=O)([O-])OC[C@H]3O[C@@H](N4C=NC5=C4N=CN=C5N)[C@H](OP(=O)([O-])[O-])[C@@H]3O)[C@@H](O)[C@H]2O)C=CC1

The same reaction in each source database:
- ModelSEED: H2O + NADP + 2 H+ + 8-Oxogeranial = NADPH + (3S,6R)-6-hydroxy-3-isopropenyl-heptanoate

Names: aldehyde dehydrogenase [NAD(P)+]; ALDEHYDE-DEHYDROGENASE-NADORNOP+-RXN.c.metaexp.CPD-10065_CPD-9978_NADP_NADPH; ALDH; aldehyde:NAD(P)+ oxidoreductase; aldehyde dehydrogenase [NAD(P)(+)]
EC numbers: 1.2.1.5 (aldehyde dehydrogenase [NAD(P)(+)])
Source identifiers: ModelSEED rxn36404
MetaNetX MNXR181721
